Calm-Kcnk8-Ppp3ca complex
Organism: Mammalia
Source: CORUM 5.0

Subunits:
- CALM
- Kcnk18
- PPP3CA